Reaction: a beta-D-glucuronoside + H2O = beta-D-glucuronate + Alcohol
Not balanced or not checked.
Compounds:
- a beta-D-glucuronoside (MNXM10548; chebi:83411), C6H8O7*, charge -1, SMILES [*]O[C@@H]1O[C@H](C(=O)[O-])[C@@H](O)[C@H](O)[C@H]1O
- H2O (WATER; mnx:WATER), H2O, charge 0, SMILES [H]O[H]
- beta-D-glucuronate (MNXM728682; chebi:85313), C6H9O7, charge -1, SMILES O=C([O-])[C@H]1O[C@@H](O)[C@H](O)[C@@H](O)[C@@H]1O
- Alcohol (MNXM730847; seedM:cpd00057), HO*, charge 0, SMILES [*]O[H]

The same reaction in each source database:
- ModelSEED: H2O + Glucuronide = Alcohol + beta-D-Glucuronic acid

Names: beta-D-glucuronoside glucuronosohydrolase; R01478; beta-glucuronidase
EC numbers: 3.2.1.31 (beta-glucuronidase)
Source identifiers: ModelSEED rxn15210
MetaNetX MNXR173211
